Caption: Interaction between PKCε and STAT3Ser727 in nociceptive regulation during inflammatory pain. PKCε and STAT3 engaged with IL-6-mediated neuronal and glial cell crosstalk during inflammatory nociceptive transmission. Under inflammatory conditions, upregulated PKCε and STAT3Ser727 phosphorylation interacted in the spinal cord and subsequently increased IL-6 promoter activity that manifested as IL-6 cytokine-mediated inflammatory pain. T-5224, Mino, and LAA inhibited the PKCε/STAT3/IL-6 signaling pathway and the activation of neurons, astrocytes, and glial cells during inflammatory pain development. IL-6: interleukin-6; LAA: L-2-aminoadipic acid; Mino: minocycline; PKCε: protein kinase C epsilon; STAT3: signal transducer and activator of transcription 3.
Paper: Phosphorylation at Ser 727 Increases STAT3 Interaction with PKCε Regulating Neuron–Glia Crosstalk via IL-6-Mediated Hyperalgesia In Vivo and In Vitro. Xiongjuan Li, et al. Mediators Inflamm. 2022;2022:2782080. PMC8816592, F8
Pathway figure: Phosphorylation at Ser 727 Increases STAT3 Interaction with PKCE Regulating Neuron–Glia Crosstalk via IL-6-Mediated Hyperalgesia In Vivo and In Vitro
